# 9alpha-Hydroxyandrosta-1,4-diene-3,17-dione <=> 3-Hydroxy-9,10-secoandrosta-1,3,5(10)-triene-9,17-dione
KEGG reaction R09885

Equation:
9alpha-Hydroxyandrosta-1,4-diene-3,17-dione <=> 3-Hydroxy-9,10-secoandrosta-1,3,5(10)-triene-9,17-dione

Compounds:
  9alpha-Hydroxyandrosta-1,4-diene-3,17-dione (C14909, C19H24O3)
  3-Hydroxy-9,10-secoandrosta-1,3,5(10)-triene-9,17-dione (C19944, C19H24O3)

Substrate-product pairs:
  9alpha-Hydroxyandrosta-1,4-diene-3,17-dione / 3-Hydroxy-9,10-secoandrosta-1,3,5(10)-triene-9,17-dione (RC02692)

Pathways:
  Steroid degradation (map00984)
  Metabolic pathways (map01100)
  Microbial metabolism in diverse environments (map01120)

Comment:
  spontaneous
  following after R09860
